# TRBV3-1
Organism: Homo sapiens
Identifier: A0A576
Protein name: T cell receptor beta variable 3-1

Regulation collected from pathway and interaction resources:
- FOXP3 (Forkhead box protein P3) regulates transcription of TRBV3-1 [HTRIdb; PMID 20554955]

Intercellular roles and location: plasma membrane, receptor